SNR67 (SGD:S000006458)
GO-CAM causal activity model. Organism: Saccharomyces cerevisiae S288C.

Annotated activities:
- SNR67 acts in rRNA methylation [mutant phenotype: PMID 10024243]
- SNR67 has rRNA 2'-O-ribose methylation guide activity [match to sequence model: PMID 10024243]
Other statements:
- SNR67 (located in cytoplasm) [direct assay: PMID 31804585]
- SNR67 (located in nucleolus) [curator inference: PMID 10024243]
- SNR67 (part of box C/D methylation guide snoRNP complex) [curator inference: PMID 10024243]